MNXR118199: glucuronosyltransferase

Reaction: UDP + mycophenolate 7-O-beta-D-glucuronide + H(+) = UDP-alpha-D-glucuronate + mycophenolate
Mass and charge balanced.
EC numbers: 2.4.1.17 (glucuronosyltransferase)

The same reaction in each source database:
- MetaCyc RXN-13608: UDP-alpha-D-glucuronate + mycophenolate => mycophenolic acid phenolic glucuronide + UDP + H+
- Rhea 63704: mycophenolate + UDP-alpha-D-glucuronate = mycophenolate 7-O-beta-D-glucuronide + UDP + H(+)
- ModelSEED rxn46359: UDPglucuronate + Mycophenolate = UDP + mycophenolic acid phenolic glucuronide
